Cell envelope-associated LytR-CpsA-Psr transcriptional attenuators

Functional roles, each with the reactions it catalyses.

Prephenate dehydratase (EC 4.2.1.51)
  H+ + Prephenate => H2O + CO2 + Phenylpyruvate (rxn01000)
Shikimate kinase I (EC 2.7.1.71)
  ATP + Shikimate <=> ADP + H+ + 3-phosphoshikimate (rxn01739)

Class: Cell Wall and Capsule